L-arginine biosynthesis in Pseudomonas aeruginosa (strain UCBPP-PA14)

Class: Amino-acid biosynthesis

Sub-pathway: L-arginine from L-ornithine and carbamoyl phosphate
Step 2 of 3: Argininosuccinate synthase, gene argG (PA14_18740), UniProt Q02QZ6, EC 6.3.4.5
  L-citrulline + L-aspartate + ATP = 2-(N(omega)-L-arginino)succinate + AMP + diphosphate + H(+) [RHEA:10932]
  Location: Cytoplasm
  Evidence for the pathway: by sequence model
Step 3 of 3: Argininosuccinate lyase, gene argH (PA14_69500), UniProt Q02EA0, EC 4.3.2.1
  2-(N(omega)-L-arginino)succinate = fumarate + L-arginine [RHEA:24020]
  Location: Cytoplasm
  Evidence for the pathway: by sequence model

Sub-pathway: N(2)-acetyl-L-ornithine from L-glutamate
Step 1 of 4: Amino-acid acetyltransferase, gene argA (PA14_68740), UniProt Q02EG0, EC 2.3.1.1
  L-glutamate + acetyl-CoA = N-acetyl-L-glutamate + CoA + H(+) [RHEA:24292]
  Location: Cytoplasm
  Evidence for the pathway: by sequence model
Step 2 of 4: Acetylglutamate kinase, gene argB (PA14_70280), UniProt Q02E39, EC 2.7.2.8
  N-acetyl-L-glutamate + ATP = N-acetyl-L-glutamyl 5-phosphate + ADP [RHEA:14629]
  Location: Cytoplasm
  Function: Catalyzes the ATP-dependent phosphorylation of N-acetyl-L-glutamate.
  Evidence for the pathway: by sequence model
Step 3 of 4: N-acetyl-gamma-glutamyl-phosphate reductase, gene argC (PA14_08480), UniProt Q02TA4, EC 1.2.1.38
  N-acetyl-L-glutamate 5-semialdehyde + phosphate + NADP(+) = N-acetyl-L-glutamyl 5-phosphate + NADPH + H(+) [RHEA:21588]
  Location: Cytoplasm
  Evidence for the pathway: by sequence model
